EC 6.2.1.66: glyine---[glycyl-carrier protein] ligase (BRENDA)
MetaCyc pathways: bacillibactin biosynthesis; colibactin biosynthesis; saframycin A biosynthesis

Protein in Streptomyces lavendulae: sfmB (B0CN26) [Li 2008]
Natural substrates and products in Streptomyces lavendulae: (glycyl)adenylate + holo-[glycyl-carrier protein] => AMP + glycyl-[glycyl-carrier protein] [Li 2008]; ATP + glycine => diphosphate + (glycyl)adenylate [Li 2008]; ATP + glycine + holo-[glycyl-carrier protein] => AMP + diphosphate + glycyl-[glycyl-carrier protein] [Li 2008]
Substrates and products in Streptomyces lavendulae: recombinant SfmB (C2-A2-PCP2) shows exclusive activities with Gly, determination of substrate specificities of SfmB by utilizing amino acid-dependent ATP-diphosphate exchange assay [Li 2008]
Cofactors in Streptomyces lavendulae: 4'-phosphopantetheine [Li 2008]; ATP [Li 2008]
Metals and ions in Streptomyces lavendulae: Mg2+ (required) [Li 2008]
Function in Streptomyces lavendulae: malfunction (the sfmB mutant strain TL2003 completely loses its ability to produce SFM-A, which is restored by expressing sfmB in trans, confirming the essential role of this NRPS system for SFM-A biosynthesis) [Li 2008]; metabolism (proposed biosynthetic pathway for saframycin A involving genes sfmA, sfmB, and sfmC, overview) [Li 2008]; the biosynthetic gene cluster for SFM-A is cloned and localized to a 62-kb contiguous DNA region. Sequence analysis revealed 30 genes that constitute the SFM-A gene cluster, encoding an unusual nonribosomal peptide synthetase (NRPS) system and tailoring enzymes and regulatory and resistance proteins. The results of substrate prediction and in vitro characterization of the adenylation specificities of this NRPS system support the hypothesis that the last module acts in an iterative manner to form a tetrapeptidyl intermediate and that the co-linearity rule does not apply [Li 2008]; physiological function (the enzyme is involved in the synthesis of saframycin A (SFM-A) by Streptomyces lavendulae strain NRRL 11002. The compound belongs to the tetrahydroisoquinoline family of antibiotics. The backbone of SFM-A is derived from one Ala, one Gly, and two Tyr residues, suggesting that it is of tetrapeptide origin. SfmA, SfmB, and SfmC constitute an NRPS system) [Li 2008]
pH optimum in Streptomyces lavendulae: 8 (assay at) [Li 2008]
Temperature optimum in Streptomyces lavendulae: 30 °C (assay at) [Li 2008]
Cloning in Streptomyces lavendulae: the biosynthetic gene cluster for SFM-A is cloned and localized to a 62-kb contiguous DNA region. Sequence analysis reveals 30 genes that constitute the SFM-A gene cluster, encoding an unusual nonribosomal peptide synthetase (NRPS) system and tailoring enzymes and regulatory and resistance proteins. Three NRPS genes, sfmA, sfmB and sfmC, are identified within the sfm cluster. Cloning of gene sfmB, part of the SFM-A gene cluster, DNA and amino acid sequence determination and analysis, genetic organization, recombinant expression in Pseudomonas fluorescens [Li 2008]
Names used in Streptomyces lavendulae: nonribosomal peptide synthetase [Li 2008]; sfmB [Li 2008]

Protein in Bacillus subtilis: dhbF (P45745) (corrected sequence) [Rowland 1996]
Natural substrates and products in Bacillus subtilis: (glycyl)adenylate + holo-[glycyl-carrier protein] => AMP + glycyl-[glycyl-carrier protein] [Rowland 1996]; ATP + glycine => diphosphate + (glycyl)adenylate [Rowland 1996]; ATP + glycine + holo-[glycyl-carrier protein] => AMP + diphosphate + glycyl-[glycyl-carrier protein] [Rowland 1996]
Cofactors in Bacillus subtilis: 4'-phosphopantetheine [Rowland 1996]; ATP [Rowland 1996]
Metals and ions in Bacillus subtilis: Mg2+ (required) [Rowland 1996]
Function in Bacillus subtilis: malfunction (disruption of chromosomal dhb genes results in 2,3-dihydroxybenzoate (DHB) deficiency) [Rowland 1996]; physiological function (enzyme DhbF is involved in the addition of glycine to the siderophore 2,3-dihydroxybenzoate (DHB). Under iron-limiting conditions, Bacillus subtilis produces DHB to acquire extracellular iron) [Rowland 1996]
Cloning in Bacillus subtilis: gene dhbF, genetic organization of the Bacillus subtilis operon encoding 2,3-dihydroxybenzoate biosynthetic enzymes, cloning from a Bacillus subtilis YAC library, DNA and amino acid sequence determination and analysis, the dhb genes are located near 291° on the Bacillus subtilis chromosome [Rowland 1996]
Names used in Bacillus subtilis: dhbF [Rowland 1996]; dimodular nonribosomal peptide synthase (UniProt) [Rowland 1996]

Protein in Streptomyces lavendulae NRRL 11002: sfmB (B0CN26) [Li 2008]
Natural substrates and products in Streptomyces lavendulae NRRL 11002: (glycyl)adenylate + holo-[glycyl-carrier protein] => AMP + glycyl-[glycyl-carrier protein] [Li 2008]; ATP + glycine => diphosphate + (glycyl)adenylate [Li 2008]; ATP + glycine + holo-[glycyl-carrier protein] => AMP + diphosphate + glycyl-[glycyl-carrier protein] [Li 2008]
Substrates and products in Streptomyces lavendulae NRRL 11002: recombinant SfmB (C2-A2-PCP2) shows exclusive activities with Gly, determination of substrate specificities of SfmB by utilizing amino acid-dependent ATP-diphosphate exchange assay [Li 2008]

Protein in Bacillus subtilis 168: dhbF (P45745) (corrected sequence) [Rowland 1996]
Natural substrates and products in Bacillus subtilis 168: (glycyl)adenylate + holo-[glycyl-carrier protein] => AMP + glycyl-[glycyl-carrier protein] [Rowland 1996]; ATP + glycine => diphosphate + (glycyl)adenylate [Rowland 1996]; ATP + glycine + holo-[glycyl-carrier protein] => AMP + diphosphate + glycyl-[glycyl-carrier protein] [Rowland 1996]

References:
[Rowland 1996] Rowland, B.; Grossman, T.; Osburne, M.; Taber, H. Sequence and genetic organization of a Bacillus subtilis operon encoding 2,3-dihydroxybenzoate biosynthetic enzymes (1996), Gene, 178, 119-123 .
[Li 2008] Li, L.; Deng, W.; Song, J.; Ding, W.; Zhao, Q.; Peng, C.; Song, W.; Tang, G.; Liu, W. Characterization of the saframycin A gene cluster from Streptomyces lavendulae NRRL 11002 revealing a nonribosomal peptide synthetase system for assembling the unusual tetrapeptidyl skeleton in an iterative manner (2008), J. Bacteriol., 190, 251-263 .